Peptidoglycan biosynthesis in an organism that the file does not name
Subsystem of OptFlux repository model iCyj826, a genome-scale metabolic model of an organism that the file does not name. It holds 3 reactions and 3 genes.
The model file names no subsystems; reactions are grouped by the subsystem or pathway that their identifiers have in BiGG, VMH, KEGG or MetaCyc, so a group may be only a fragment of its pathway.

reaction | equation | compartment | EC | gene rule | PMID
rxn03901: Undecaprenyl-diphosphate phosphohydrolase | H2O + Bactoprenyl diphosphate => H+ + Phosphate + Undecaprenylphosphate | cytosol | 3.6.1.27 | Cyan7822_1797 | -
rxn03904: UDPMurAc(oyl-L-Ala-D-gamma-Glu-L-Lys-D-Ala-D-Ala):undecaprenyl- | UDP-N-acetylmuramoyl-L-alanyl-D-glutamyl-6-carboxy-L-lysyl-D-alanyl- D-alanine + Undecaprenylphosphate => Undecaprenyl-diphospho-N-acetylmuramoyl-L-alanyl-D-glutamyl-meso-2-6-diaminopimeloyl-D-alanyl-D-alanine + UMP | cytosol | 2.7.8.13 | Cyan7822_3326 | -
rxn03408: UDP-N-acetylglucosamine-N-acetylmuramyl-(pentapeptide)pyrophosphoryl-undecaprenol N-acetylglucosamine transferase | UDP-N-acetylglucosamine + Undecaprenyl-diphospho-N-acetylmuramoyl-L-alanyl-D-glutamyl-meso-2-6-diaminopimeloyl-D-alanyl-D-alanine => H+ + UDP + Undecaprenyl-diphospho-N-acetylmuramoyl--N-acetylglucosamine-L-ala-D-glu-meso-2-6-diaminopimeloyl-D-ala-D-ala | cytosol | 2.4.1.227 | Cyan7822_5231 | -